Kinetic measurements of one enzymatic reaction
Homo sapiens: With NADH or NADPH as one donor, and incorporation of one atom of oxygen (EC 1.14.13), CYP26A1 (O43174). Source: Identification of Tazarotenic Acid as the First Xenobiotic Substrate of Human Retinoic Acid Hydroxylase CYP26A1 and CYP26B1 (PMID 26937021).
  forward direction; tissue HEK-293 cell; rate law Michaelis-Menten; recombinant; pH 7.4, 37 °C; concentration(NADPH) 0.001 M, concentration(unknown compound) 5e-09 M, Km(Tazarotenic acid) 3.9e-07 M, Vmax/Km(Tazarotenic acid) 6.683e+04 M^-1 s^-1, concentration(Tazarotenic acid) 0 to 1e-05 M
Homo sapiens: With NADH or NADPH as one donor, and incorporation of one atom of oxygen (EC 1.14.13), CYP26B1 (Q9NR63). Source: Identification of Tazarotenic Acid as the First Xenobiotic Substrate of Human Retinoic Acid Hydroxylase CYP26A1 and CYP26B1 (PMID 26937021).
  forward direction; tissue liver; rate law Michaelis-Menten; recombinant; pH 7.4, 37 °C; concentration(Tazarotenic acid) 0 to 1e-05 M, concentration(NADPH) 0.001 M, Vmax/Km(Tazarotenic acid) 6.117e+04 M^-1 s^-1, Km(Tazarotenic acid) 5.6e-07 M, concentration(unknown compound) 5e-09 M

Reaction: NADPH + O2 + Tazarotenic acid <-> H+ + H2O + NADP+ + Hydroxytazarotenic acid (SABIO-RK)